A biochemical reaction

[Equation]
Geranylgeranyl diphosphate + 7 Isopentenyl diphosphate <=> 7 Diphosphate + tritrans,heptacis-Undecaprenyl diphosphate

[Compounds]
Diphosphate (C00013, H4P2O7)
Isopentenyl diphosphate (C00129, C5H12O7P2)
Geranylgeranyl diphosphate (C00353, C20H36O7P2)
tritrans,heptacis-Undecaprenyl diphosphate (C19852, C55H92O7P2)

[Substrate-product pairs]
Isopentenyl diphosphate / tritrans,heptacis-Undecaprenyl diphosphate (RC00279)
Geranylgeranyl diphosphate / tritrans,heptacis-Undecaprenyl diphosphate (RC02839)

[Pathways]
Terpenoid backbone biosynthesis (map00900)

The reaction described above: geranylgeranyl-diphosphate:isopentenyl-diphosphate cistransferase (adding 7 isopentenyl units)
KEGG reaction R09730

[Enzymes]
tritrans,polycis-undecaprenyl diphosphate synthase [geranylgeranyl-diphosphate specific] (EC 2.5.1.89)

[Orthologs]
tritrans,polycis-undecaprenyl-diphosphate synthase [geranylgeranyl-diphosphate specific] (uppS, cpdS, K15888)

[Cross-references]
RHEA: 27625
